Organism: Chelativorans sp. (strain BNC1)

Sub-pathway: D-glyceraldehyde 3-phosphate and acetaldehyde from 2-deoxy-alpha-D-ribose 1-phosphate
Step 1 of 2: Phosphopentomutase, gene deoB (Meso_4099), UniProt Q11AV9, EC 5.4.2.7
  2-deoxy-alpha-D-ribose 1-phosphate = 2-deoxy-D-ribose 5-phosphate [RHEA:27658]
  alpha-D-ribose 1-phosphate = D-ribose 5-phosphate [RHEA:18793]
  Cofactors: Mn(2+)
  Location: Cytoplasm
  Evidence for the pathway: by sequence model

Pathway: 2-deoxy-D-ribose 1-phosphate degradation (carbohydrate degradation) in Chelativorans sp. (strain BNC1).
